JAK/STAT pathway is involved in the miR155/SOCS1 axis in the immune system
Role of miR-155 in immune regulation and its relevance in oral lichen planus. Yan Tao, et al. Exp Ther Med. 2019 Jan;17(1):575-586. PMC6307429, F2

The JAK/STAT pathway is involved in the miR155/SOCS1 axis in the immune system. When immune cells are stimulated by cytokines, including IFN-γ and LPS, the JAK/STAT pathway is activated. Phosphorylated STATs form a complex and are translocated to the nucleus, where they activate or repress the transcription of target genes. In macrophages, this pathway induces M1 polarization and promotes the production of tumor necrosis factor-α, IL-6 and IL-1β. JAK/STAT signaling also regulates IL-12 production and DC maturation. Furthermore, the JAK-STAT pathway contributes to Treg and Th17 differentiation and regulates the competitive ability and proliferative potential of Tregs. SOCS1 negatively regulates the JAK/STAT pathway by binding to phosphorylated JAKs. miR-155 targets SOCS1 and inhibits it expression, leading to decreased binding of SOCS1 to phosphorylated JAKs. Therefore, miR-155 positively regulates the JAK/STAT pathway. JAK, Janus kinase; STAT, signal transducer and activator of transcription; IFN, interferon; LPS, lipopolysaccharide; miR, microRNA; SOCs, suppressor of cytokine signaling; Th, T-helper cell; Treg, T-regulatory cell; IL, interleukin; rbx, ring box; DC, dendritic cell.
